SNR78 (SGD:S000007312)
GO-CAM causal activity model. Organism: Saccharomyces cerevisiae S288C.

Annotated activities:
- SNR78 acts in rRNA methylation [match to sequence model: PMID 10024243]
- SNR78 has rRNA 2'-O-ribose methylation guide activity [match to sequence model: PMID 10024243]
Other statements:
- SNR78 (located in nucleolus) [curator inference: PMID 10024243]
- SNR78 (part of box C/D methylation guide snoRNP complex) [curator inference: PMID 10024243]